Kinetic measurements of one enzymatic reaction
Medicago sativa: naringenin-chalcone synthase (EC 2.3.1.74), CHS2 (P30074). Source: Expanding the biosynthetic repertoire of plant type III polyketide synthases by altering starter molecule specificity (PMID 11959984).
  - forward direction; recombinant; pH 7, 25 °C; kcat 0.01733 s^-1, concentration(Feruloyl-CoA) 5e-07 to 0.00018 M, concentration(Malonyl-CoA) 0.0005 M, Km(Feruloyl-CoA) 5.2e-06 M, kcat/Km(Feruloyl-CoA) 3333 M^-1 s^-1
  - forward direction
Ruta graveolens: acridone synthase (EC 2.3.1.159), ACS2 (Q9FSC0). Source: Expanding the biosynthetic repertoire of plant type III polyketide synthases by altering starter molecule specificity (PMID 11959984).
  - forward direction; recombinant; pH 7, 25 °C; concentration(Feruloyl-CoA) 5e-07 to 0.00018 M, kcat/Km(Feruloyl-CoA) 15 M^-1 s^-1, kcat 0.0001667 s^-1, Km(Feruloyl-CoA) 1.67e-05 M, concentration(Malonyl-CoA) 0.0005 M

Reaction: 3 Malonyl-CoA + Feruloyl-CoA <-> 4 Coenzyme A + 3 CO2 + Homoeriodictyol chalcone (SABIO-RK)